MNXR114822: L-cysteine:sulfur-acceptor sulfurtransferase

Reaction: L-alanine (MNXM1105732) + [Protein]-S-sulfanyl-L-cysteine (MNXM163257) = [Protein]-L-cysteine (MNXM73306) + L-cysteine (MNXM738068)
Mass and charge balanced.
EC numbers: 2.8.1.7 (cysteine desulfurase)

The same reaction in each source database:
- KEGG R11528 (L-cysteine:sulfur-acceptor sulfurtransferase): L-Cysteine + [Protein]-L-cysteine <=> L-Alanine + [Protein]-S-sulfanyl-L-cysteine
